Pathway figure: Differentially expressed miRNAs in triple negative breast cancer between African-American and non-Hispanic white women
Paper: Differentially expressed miRNAs in triple negative breast cancer between African-American and non-Hispanic white women. Bruna Sugita, et al. Oncotarget. 2016 Nov 29;7(48):79274-79291. PMC5346713, F8
Candidate Homo sapiens genes, from OCR of the figure and alias matching: PURA, WNT3A, PNPT1, BMP2, SMAD2, SMAD3, MYC, DROSHA, ZEB1, TP53, CDC25C, SERPINB5, PDCD4, MAD2L1

Caption: . Ingenuity Pathway Analysis (IPA) showing the main gene network interaction of 12 out of the 26 miRNA panel identified.
